MNXR178956: TRANS-RXNAVI-26716.ce

Reaction: PMF (MNXM01) [side 1] + GTP (MNXM1103553) [side 2] = PMF (MNXM01) [side 2] + GTP (MNXM1103553) [side 1]
Mass and charge balanced. Transport between compartments.
Compounds:
- PMF (MNXM01; mnx:PMF), H, charge 1, SMILES [H+]
- GTP (MNXM1103553; chebi:37565), C10H12N5O14P3, charge -4, SMILES NC1=NC2=C(N=CN2[C@@H]2O[C@H](COP(=O)([O-])OP(=O)([O-])OP(=O)([O-])[O-])[C@@H](O)[C@H]2O)C(=O)N1

The same reaction in each source database:
- ModelSEED rxn29736 (TRANS-RXNAVI-26716.ce): GTP [outside] + H+ [inside] = GTP [inside] + H+ [outside]
